Relations of Homo sapiens CCDC180 in Comparative Toxicogenomics Database, through Pathway Commons
Pathway Commons computed the links between genes from records about chemicals. Many just mean that two genes share a chemical or a treatment in the cited papers.

CCDC180 has its state changed by CXCL8 [PMID 25435355, 28238931]; HSPA1A [PMID 25435355, 31730894].
CCDC180 is affected by 4,4'-sulfonyldiphenol [PMID 27685785, 30951980]; acrylamide [PMID 32763439]; beauvericin [PMID 32407736]; benzo[a]pyrene [PMID 25435355, 27901495, 30157460]; bis(2-ethylhexyl) phthalate [PMID 31163220]; bisphenol A [PMID 27685785, 30245210]; butanal [PMID 26079696]; enniatin [PMID 32407736]; fulvestrant [PMID 31601247]; leflunomide [PMID 28988120]; methylmercury chloride [PMID 28001369]; microcystin-LR [PMID 29518473]; silicon dioxide [PMID 25895662]; urethane [PMID 28818685]; valproic acid [PMID 26272509, 28001369, 29427782].